Chloralose
Mus musculus, Comparative Toxicogenomics Database, MeSH D002698

Interactions in context:
- [Urethane co-treated with Chloralose] inhibits the reaction [Lipopolysaccharides results in increased activity of MPO protein] (PMID 16867022)
